Relations of Homo sapiens MIR663AHG in Comparative Toxicogenomics Database, through Pathway Commons

MIR663AHG is affected by 3,3',5,5'-tetrabromobisphenol A [PMID 33476716]; aflatoxin B1 [PMID 32234424]; benzo[a]pyrene [PMID 32234424]; cisplatin [PMID 27392435]; valproic acid [PMID 25192806, 27188386].